Mir5100 (MGI:MGI:4950420)
GO-CAM causal activity model. Organism: Mus musculus.

Annotated activities:
- Mir5100 acts causally upstream of or within ossification [PMID 25751060]
Other statements:
- Mir5100 (part of RISC complex) [PMID 23185045]